Organism: Mus musculus (Mouse)

Sub-pathway: melatonin from serotonin
Step 1 of 2: Serotonin N-acetyltransferase, gene Aanat, UniProt O88816, EC 2.3.1.87
  a 2-arylethylamine + acetyl-CoA = an N-acetyl-2-arylethylamine + CoA + H(+) [RHEA:20497]
  serotonin + acetyl-CoA = N-acetylserotonin + CoA + H(+) [RHEA:25217]
  tryptamine + acetyl-CoA = N-acetyltryptamine + CoA + H(+) [RHEA:66196]
  2-phenylethylamine + acetyl-CoA = N-(2-phenylethyl)acetamide + CoA + H(+) [RHEA:66148]
  tyramine + acetyl-CoA = N-acetyltyramine + CoA + H(+) [RHEA:66136]
  Location: Cytoplasm
  Function: Catalyzes the N-acetylation of serotonin to N-acetylserotonin, the penultimate step in melatonin biosynthesis. It is the key regulatory enzyme controlling the circadian rhythm of melatonin production in the pineal gland. In addition to serotonin, AANAT acetylates several other arylalkylamines, including tryptamine, 2-phenylethylamine, and tyramine.
Step 1 of 2: Acetylserotonin O-methyltransferase, gene Asmt, UniProt D3KU66, EC 2.1.1.4
  N-acetylserotonin + S-adenosyl-L-methionine => melatonin + S-adenosyl-L-homocysteine + H(+) [RHEA:15573] PMID:20308563
  Function: Catalyzes the transfer of a methyl group onto N-acetylserotonin, producing melatonin (N-acetyl-5-methoxytryptamine).
  Evidence for the pathway: experimental (PMID:20308563)

Pathway: melatonin biosynthesis (aromatic compound metabolism) in Mus musculus (Mouse).
